D-galactofuransoe (cpd36484) in ModelSEED biochemistry

formula C6H12O6, charge 0; SMILES OC[C@@H](O)[C@@H]1OC(O)[C@H](O)[C@H]1O; InChIKey AVVWPBAENSWJCB-RSVSWTKNSA-N

Synonyms: D-Galf; D-GalfOH; D-galacto-hexofuranose; D-galactofuranose; WURCS=2.0/1,1,0/[a2112h-1x_1-4]/1/

MetaCyc D-galactofuranose, D-galactofuransoe; ChEBI 143624

Formed in:
- 5 H2O + Galactofuranosemannans <=> 5 D-galactofuransoe + Aspergilus-galactomannan-core (rxn43240, EC 3.2.1.M10)
- H2O + 4-nitrophenyl-beta-D-galactofuranoside <=> PNP + D-galactofuransoe (rxn45797)
- H2O [inside] + ATP [inside] + D-galactofuransoe [outside] => ADP [inside] + Phosphate [inside] + H+ [inside] + D-galactofuransoe [inside] (rxn55113)
- H2O [inside] + ATP [inside] + D-galactofuransoe [outside] => ADP [inside] + Phosphate [inside] + H+ [inside] + D-galactofuransoe [outside] (rxn60798)